Reaction catalysed:
- GDP-alpha-D-glucose + phosphate = alpha-D-glucose 1-phosphate + GDP + H(+)
Rhea reactions: GDP-alpha-D-glucose + phosphate = alpha-D-glucose 1-phosphate + GDP + H(+) (RHEA:30387)

Swiss-Prot proteins (8 in 8 organisms):
- Bos taurus (Bovine): GDPGP1 (Q5E9T1)
- Caenorhabditis elegans: mcp-1 (Q5ZR76)
- Danio rerio (Zebrafish) (Brachydanio rerio): gdpgp1 (Q08CA1)
- Homo sapiens (Human): GDPGP1 (Q6ZNW5)
- Macaca fascicularis (Crab-eating macaque) (Cynomolgus monkey): GDPGP1 (Q8HXE4)
- Mus musculus (Mouse): Gdpgp1 (Q3TLS3)
- Xenopus laevis (African clawed frog): gdpgp1 (A8E5Y3)
- Xenopus tropicalis (Western clawed frog) (Silurana tropicalis): gdpgp1 (Q0V9F1)

This is EC 2.7.7.78, GDP-D-glucose phosphorylase.
Class: Transferases (EC 2.-.-.-) > Transferring phosphorus-containing groups (EC 2.7.-.-) > Nucleotidyltransferases (EC 2.7.7.-)
Comments:
- The enzyme may be involved in prevention of misincorporation of glucose in place of mannose residues into glycoconjugates i.e. to remove accidentally produced GDP-alpha-D-glucose.
- Activities with GDP-L-galactose, GDP-D-mannose and UDP-D-glucose are all less than 3% that with GDP-D-glucose.
